Reactions and enzymes of one metabolic pathway
1. 1,2,4-Trichlorobenzene + NADH + H+ + Oxygen <=> 3,4,6-Trichloro-cis-1,2-dihydroxycyclohexa-3,5-diene + NAD+
   enzyme: chlorobenzene dioxygenase (EC 1.14.12.26)
   note: chlorobenzene dioxygenase, tcbA; natural substrates
   ids: KEGG R06831; MetaCyc RXN-9877
2. 3,4,6-Trichloro-cis-1,2-dihydroxycyclohexa-3,5-diene + NAD+ <=> 3,4,6-Trichlorocatechol + NADH + H+
   enzyme: chlorobenzene dihydrodiol dehydrogenase (EC 1.3.1.119)
   note: tcbB; natural substrates
   ids: KEGG R06832; MetaCyc RXN-9880
Gene names in square brackets are Swiss-Prot proteins with that EC number.

Pathway: 1,2,4-trichlorobenzene degradation (MetaCyc pathway; reactions matched in BKMS-react)